Properdin (CFP, UniProt P27918)

Organism: Homo sapiens

Regulation
[Complement factor B-b:Complement C3b] activates (+) [Complement factor B-b:Complement C3b:Properdin]
Properdin activates (+) [Complement factor B-b:Complement C3b:Properdin]
[Complement factor B-b:Complement C3b:Properdin] activates (+) [Properdin:Complement factor B-b:Complement C3b:Complement C5]
[Properdin:Complement factor B-b:Complement C3b:Complement C5] activates (+) Complement C5a
[Properdin:Complement factor B-b:Complement C3b:Complement C5] activates (+) [Properdin:Complement C5b:Complement factor B-b:Complement C3b:Complement component C6]
Complement component C6 activates (+) [Properdin:Complement C5b:Complement factor B-b:Complement C3b:Complement component C6]
[Properdin:Complement C5b:Complement factor B-b:Complement C3b:Complement component C6] activates (+) [Complement C5b:Complement component C6:Complement component C7]

Function
A positive regulator of the alternate pathway of complement. It binds to and stabilizes the C3- and C5-convertase enzyme complexes.